enabled by TIP41 Scer
GO-CAM causal activity model. Organism: Saccharomyces cerevisiae S288C.
Gene products: TIP41

Activities:
1. activity of TIP41 [PMID 11741537]
   is causally upstream of or within negative regulation of TORC1 signaling [PMID 11741537]